MNXR160746: Phosphatidyl inositol3-kinase(C18:0,C18:1)

Reaction: 1-Phosphatidyl-1D-myo-inositol3-phosphate(plasmodium,C18:0,C18:1) + ADP = Phosphatidyl inositol(plasmodium,C18:0,C18:1) + ATP
Not balanced or not checked.

The same reaction in each source database:
- BiGG PIK3_18_0_18_1 (Phosphatidyl inositol3-kinase(C18:0,C18:1)): ADP C10H12N5O10P2 + H+ + 1-Phosphatidyl-1D-myo-inositol3-phosphate(plasmodium,C18:0,C18:1) = ATP C10H12N5O13P3 + Phosphatidyl inositol(plasmodium,C18:0,C18:1)
